Retinoids
Homo sapiens, Comparative Toxicogenomics Database, MeSH D012176

Retinoids results in decreased expression of protein:
- ACTBL2, ALDOA, ATP5F1B, CFL1, EEF1A1, ENO1, HNRNPM, HSP90AB1, HSPA1A, HSPA8, HSPD1, LDHA, PDIA3, PFN1, PGK1, POTEE, POTEI, PPIA, PRDX1, PSMB1, RPS27A, STMN1, TPI1, TPM1, TUBA1A, YWHAQ, YWHAZ (PMID 28886987)
- BIRC5, CCNB1, CDK1 (PMID 19067706)

Retinoids results in increased expression of protein:
- ACTB, ARHGDIA, CALR, CAPG, EEF1G, EIF5A, GSTP1, HSPA5, NPM1, P4HB, PRDX2, SERPINB1, TUBB, YWHAE (PMID 28886987)
- CDKN1A, TP73 (PMID 19067706)
- MUC1 (PMID 11287445)

Retinoids results in increased expression of mRNA:
- CYP17A1, STAR (PMID 15914525)
- FOXK2, TGM2 (PMID 12075115)

Retinoids analog results in increased phosphorylation of protein:
- H2AX, RPA2, TP53 (PMID 17512204)

Retinoids results in increased expression of:
- CDKN2D (PMID 16582618)
- PLAT (PMID 7556191)

Retinoids analog results in increased expression of protein:
- ELN, FBN1 (PMID 16055107)

Retinoids results in increased activity of protein:
- ATM (PMID 19067706)

Retinoids analog results in decreased expression of protein:
- MMP1 (PMID 16055107)

Interactions in context:
- Retinoids results in increased expression of and results in increased activity of BAX protein (PMID 19067706)
- RARA protein promotes the reaction [Retinoids results in increased expression of FOXK2 mRNA] (PMID 12075115)
- HSD17B2 protein affects the metabolism of Retinoids (PMID 17510238)
- [Am 580 co-treated with Retinoids] results in increased phosphorylation of and results in increased activity of MAPK1 protein (PMID 15383624)
- [tazarotene co-treated with Retinoids] results in increased phosphorylation of and results in increased activity of MAPK1 protein (PMID 15383624)
- [Tretinoin co-treated with Retinoids] results in increased phosphorylation of MAPK1 protein (PMID 15383624)
- [Am 580 co-treated with Retinoids] results in increased phosphorylation of and results in increased activity of MAPK3 protein (PMID 15383624)
- [tazarotene co-treated with Retinoids] results in increased phosphorylation of and results in increased activity of MAPK3 protein (PMID 15383624)
- [Tretinoin co-treated with Retinoids] results in increased phosphorylation of MAPK3 protein (PMID 15383624)
- Ro 41-5253 inhibits the reaction [Retinoids results in increased expression of PLAT] (PMID 7556191)
- RARA protein promotes the reaction [Retinoids results in increased expression of TGM2 mRNA] (PMID 12075115)
- Retinoids binds to and results in increased activity of RARA protein (PMID 12075115)
- [Am 580 co-treated with Retinoids] results in decreased phosphorylation of RB1 protein (PMID 15383624)
- [tazarotene co-treated with Retinoids] results in decreased phosphorylation of RB1 protein (PMID 15383624)
- [Am 580 co-treated with Retinoids] results in decreased expression of TERT mRNA (PMID 16482212)
- Retinoids results in increased phosphorylation of and results in increased activity of TP53 protein (PMID 19067706)

Effects on cell and tissue processes:
- [Am 580 co-treated with Retinoids] results in decreased cell cycle, in HL-60 Cells (PMID 15383624)
- [tazarotene co-treated with Retinoids] results in decreased cell cycle, in HL-60 Cells (PMID 15383624)
- [Am 580 co-treated with Retinoids] results in increased cell differentiation, in HL-60 Cells (PMID 15383624)
- [tazarotene co-treated with Retinoids] results in increased cell differentiation, in HL-60 Cells (PMID 15383624)
- [di-n-hexyl phthalate affects terpenoid metabolic process] which results in increased abundance of Retinoids, in Bone and Bones, Cell Line, Tumor (PMID 33043605)
